5-formyltetrahydrofolate cyclo-ligase (Mthfs, UniProt Q3TYX5)

Organism: not recorded
EC: 6.3.3.2

Reactions catalysed
Adenosine triphosphate + N5-Formyl-THF => Adenosine diphosphate + 5,10-Methenyltetrahydrofolic acid + Phosphate